# μ-conotoxin SmIIIA
Type: peptide

Targets:
- Nav1.1 [Scn1a] (channel blocker, pore blocker, selective; pKi 8.4; rat; PMID 21652775)
- Nav1.2 [Scn2a] (channel blocker, pore blocker; pKd 8.9; rat; PMID 21652775)
- Nav1.5 [Scn5a] (channel blocker, pore blocker, selective; pKi 5.5; rat; PMID 21652775)